MNXR106053: Resistance-Nodulation-Cell Division (RND)

Reaction: hydrogencarbonate [side 1] + glycocholate [side 2] + S-glutathionyl-ethacrynic-acid [side 1] = hydrogencarbonate [side 2] + glycocholate [side 1] + S-glutathionyl-ethacrynic-acid [side 2]
Mass and charge balanced. Transport between compartments.
Compounds:
- hydrogencarbonate (MNXM1094693; chebi:17544), CHO3, charge -1, SMILES [H]OC(=O)[O-]
- glycocholate (MNXM1371202; chebi:29746), C26H42NO6, charge -1, SMILES C[C@H](CCC(=O)NCC(=O)[O-])[C@H]1CC[C@H]2[C@@H]3[C@H](O)C[C@@H]4C[C@H](O)CC[C@]4(C)[C@H]3C[C@H](O)[C@]12C
- S-glutathionyl-ethacrynic-acid (MNXM162248; biggM:HC02201), C23H27Cl2N3O9S, charge 0, SMILES C=C(CC)C(=O)C1=C(Cl)C(Cl)=C(OCC(=O)SC[C@H](NC(=O)CC[C@H](N)C(=O)O)C(=O)NCC(=O)O)C=C1
EC numbers: 2.A.60.1.14

The same reaction in each source database:
- BiGG r2156 (Resistance-Nodulation-Cell Division (RND)): Bicarbonate [extracellular] + Glycocholate [cytosol] + S-glutathionyl-ethacrynic-acid [extracellular] = Bicarbonate [cytosol] + Glycocholate [extracellular] + S-glutathionyl-ethacrynic-acid [cytosol]
